Organism: Homo sapiens
Source: PhosphoSitePlus regulatory sites

Modified sites with a known effect (3):
- T198 phosphorylation: PLIAKADtLTPEECQ | domain Septin | function: molecular association, regulation | process: cytoskeletal reorganization | protein binding: SEPT7 (disrupted) | note: inhibits ciliogenesis and septin filament formation | PMID 33572403
- Y319 phosphorylation: RKLAAVTyNGVDNNK | domain Septin | function: molecular association, regulation | protein binding: SEPT11 (disrupted); SEPT8 (induced); SEPT9 (disrupted); SEPT6 (disrupted) | PMID 21767235
- T426 phosphorylation: EQQNSSRtLEKNKKK | function: molecular association, regulation; intracellular localization | protein binding: 14-3-3 gamma (induced) | PMID 35602601

Protein: SEPTIN7 (septin 7)
Protein type: Cell cycle regulation; Cytoskeletal; Hydrolase
UniProt: Q16181
